Organism: Homo sapiens

Regulation collected from pathway and interaction resources:
- Binding partners, no direction known: MPC1 [HINT, HuRI, IntAct; PMID 31145700, 33961781, 35278701, 32296183]; RPLP1 [HPRD, SPIKE; PMID 16169070, 17145710]

Intercellular roles and location: intracellular, receptor, transmembrane

Target: MPC2
Identifier: O95563
Protein name: Mitochondrial pyruvate carrier 2